glycine betaine degradation II (mammalian) (MetaCyc pathway; reactions matched in BKMS-react)

- betaine-homocysteine S-methyltransferase (EC 2.1.1.5) [Homo sapiens BHMT; Mus musculus Bhmt]: betaine + L-homocysteine = dimethylglycine + L-methionine
   note: natural substrates
   ids: KEGG R02821; MetaCyc 2.1.1.5-RXN; SABIO-RK 2687; BRENDA BR40558
- dimethylglycine dehydrogenase (EC 1.5.8.4) [Homo sapiens DMGDH; Mus musculus Dmgdh]: N,N-dimethylglycine + tetrahydrofolate + oxidized electron-transfer flavoprotein + H+ = sarcosine + 5,10-methylenetetrahydrofolate + reduced electron-transfer flavoprotein
   note: natural substrates, generic, protein
   ids: MetaCyc DIMETHYLGLYCINE-DEHYDROGENASE-RXN
- sarcosine dehydrogenase (EC 1.5.8.3) [Homo sapiens SARDH; Mus musculus Sardh]: sarcosine + tetrahydrofolate + oxidized electron-transfer flavoprotein + H+ = glycine + 5,10-methylenetetrahydrofolate + reduced electron-transfer flavoprotein
   note: natural substrates, generic, protein
   ids: MetaCyc RXN-22741
- glycine hydroxymethyltransferase (EC 2.1.2.1) [Homo sapiens SHMT1, SHMT2; Mus musculus Shmt1, Shmt2; Saccharomyces cerevisiae S288C SHM2, SHM1; Escherichia coli K-12 glyA; Arabidopsis thaliana SHM4, SHM5, SHM6, SHM7, SHM1, SHM2, SHM3; Bacillus subtilis subsp. subtilis str. 168 glyA]: 5,10-methylenetetrahydrofolate + glycine + H2O = tetrahydrofolate + L-serine
   note: natural substrates
   ids: KEGG R00945; MetaCyc GLYOHMETRANS-RXN; SABIO-RK 95; BRENDA BR40573
Gene names in square brackets are Swiss-Prot proteins with that EC number.